Organism: Psychromonas ingrahamii (strain DSM 17664 / CCUG 51855 / 37)

Sub-pathway: dUMP from dCTP (dUTP route)
Step 1 of 2: dCTP deaminase, gene dcd (Ping_0756), UniProt A1SSZ3, EC 3.5.4.13
  dCTP + H2O + H(+) = dUTP + NH4(+) [RHEA:22680]
  Function: Catalyzes the deamination of dCTP to dUTP.
  Evidence for the pathway: by sequence model
Step 2 of 2: Deoxyuridine 5'-triphosphate nucleotidohydrolase, gene dut (Ping_0058), UniProt A1SR17, EC 3.6.1.23
  dUTP + H2O = dUMP + diphosphate + H(+) [RHEA:10248]
  Cofactors: Mg(2+)
  Function: This enzyme is involved in nucleotide metabolism: it produces dUMP, the immediate precursor of thymidine nucleotides and it decreases the intracellular concentration of dUTP so that uracil cannot be incorporated into DNA.
  Evidence for the pathway: by sequence model

Pathway: dUMP biosynthesis (pyrimidine metabolism) in Psychromonas ingrahamii (strain DSM 17664 / CCUG 51855 / 37).
